EC 6.3.4.2: CTP synthase (glutamine hydrolysing) (BRENDA) (part 2 of 5)
Reaction: ATP + UTP + L-glutamine = ADP + phosphate + CTP + L-glutamate

Inhibitors (-):
- GTP analogues inhibite NH3-and Gln-dependent CTP-formation, often in a cooperative manner, to a similar extent as they activate it with IC50 values of 0.2-0.5 mM, the inhibition appears to be due solely to the purine base, binding structures and kinetics, overview. Inhibitor structure-activity study, overview; Escherichia coli [Lunn 2007]
- enzyme loses activity at ionic strengths higher than 0.4 M; Escherichia coli [Bearne 2001]
- incubation of EcCTPS modified by CysNO and HcyNO with 5 mM DTT for 30 min at 37°C reveals that 88% and 97%, respectively, of the original activity can be recovered; it is shown that in the presence of 1 mM Gln, S-nitroso-L-cysteine reduces the enzymatic activity by 88% and by 32% in the presence of 10 mM Gln. Similar studies with S-nitroso-L-homocysteine result in reduction of the activity by 43% and 19%, respectively. The results suggest that the substrate Gln competitively protects the active site of EcCTPS from the modification with S-nitroso-L-cysteine and S-nitroso-L-homocysteine.; no inhibition by S-nitrosoglutathione presumably due to its inability to enter the actve site of the enzyme; Escherichia coli [Braun 2007]
- inhibition by xanthine and derivatives, no inhibition by allantoin, an intact purine ring with anionic character favors inhibition. In general, methylation of the purine does not significantly affect inhibition; Escherichia coli [Roy 2010]
- 1,3,7,9-tetramethyluric; Escherichia coli [Roy 2010]
- 1,3,7-trimethyluric acid; Escherichia coli [Roy 2010]
- 1,3-dimethyluric acid (pH-dependent inhibition, overview); Escherichia coli [Roy 2010]
- 1,7-dimethyluric acid (pH-dependent inhibition, overview); Escherichia coli [Roy 2010]
- 1-methyluric acid; Escherichia coli [Roy 2010]
- 2',3'-dialdehyde adenosine 5'-triphosphate (irreversible inhibitor of CTPS); Escherichia coli [MacLeod 2006]
- 2'-deoxy-GTP (no guanosine, kact: 1.5/sec, KA: 0.21 mM, Ki: 0.36 mM; the GTP analogue is capable of inhibiting Gln-dependent CTP formation at over 0.15 mM); Escherichia coli [Lunn 2007]
- 2'-deoxy-guanosine; Escherichia coli [Lunn 2007]
- 2,6-diaminopurine riboside; Escherichia coli [Lunn 2007]
- 2-aminopurine riboside; Escherichia coli [Lunn 2007]
- 2-Thiocytidine 5'-triphosphate; Escherichia coli [Scheit 1982]
- 2-thiouridine 5'-triphosphate; Escherichia coli [Scheit 1982, Scheit 1981]
- 3'-deoxy-guanosine; Escherichia coli [Lunn 2007]
- 3,7-dimethyluric acid; Escherichia coli [Roy 2010]
- 3-Deazauridine 5'-triphosphate; Bos taurus [Weinfeld 1978]
- 4-thiouridine 5'-triphosphate; Escherichia coli [Scheit 1982, Scheit 1981]
- 5-bromoUTP; Escherichia coli [Scheit 1982, Scheit 1981]
- 6-diazo-5-oxo-L-norleucine; Escherichia coli [Zalkin 1985]
- 6-diazo-5-oxo-L-norleucine (reduces the parasite CTP level even further and inhibits trypanosome proliferation in vitro and in Trypanosoma brucei-infected mice); Trypanosoma brucei [Hofer 2001]
- 6-thio-GTP (the GTP analogue is capable of inhibiting Gln-dependent CTP formation at over 0.15 mM); Escherichia coli [Lunn 2007]
- 6-thioguanine; Escherichia coli [Lunn 2007]
- 6-thioguanosine; Escherichia coli [Lunn 2007]
- 6-thioguanosine 5'-triphosphate (no guanosine, kact: 8.5/sec, KA: 0.035 mM, Ki: 0.27 mM); Escherichia coli [Lunn 2007]
- 7-deazaguanosine; Escherichia coli [Lunn 2007]
- 8-oxoguanosine; Escherichia coli [Lunn 2007]
- 8-oxoguanosine 5'-triphosphate; Escherichia coli [Lunn 2007]
- acivicin (irreversible inhibition by the glutamine analogue acivin. The acivicin inhibition of Trypanosoma brucei CTPS is more pronounced when the enzyme is preincubated with the drug in the presence of nucleotide substrates than in the absence of substrates); Trypanosoma brucei [Fijolek 2007]
- acycloguanosine; Escherichia coli [Lunn 2007]
- acycloguanosine monophosphate; Escherichia coli [Lunn 2007]
- adenine; Escherichia coli [Roy 2010]
- adenosine; Escherichia coli [Lunn 2007]
- adenosine 5'-[beta,gamma-imido]triphosphate (poor inhibitor compared to ATPgammaS); Lactococcus lactis [Willemoes 2002]
- adenylyl-iminodiphosphate (competitive with ATP); Mus musculus [Kizaki 1982]
- alpha-amino-3-chloro-4,5-dihydro-5-isoxazoleacetic acid (reduces the parasite CTP level even further and inhibits trypanosome proliferation in vitro and in Trypanosoma brucei-infected mice); Trypanosoma brucei [Hofer 2001]
- ATPgammaS; Lactococcus lactis [Willemoes 2002]
- Caffeine; Escherichia coli, Trypanosoma brucei [Roy 2010, Steeves 2011]
- Co2+ (above 2 mM); Escherichia coli [Robertson 1993]
- CTP; Escherichia coli, Homo sapiens [Scheit 1982, Kassel 2010]
- CTP (IC50 for the native enzyme: 0.12 in presence of 0.5 mM ATP, 0.22 mM in presence of 1 mM ATP. IC50 for the phosphorylated enzyme: 0.21 mM in presence of 0.5 mM ATP, 0.31 mM in presence of 1 mM ATP); Saccharomyces cerevisiae [Yang 1996]
- CTP (IC50: 0.15 mM); Escherichia coli [Wylie 1996b]
- CTP (IC50: 0.3 mM); Saccharomyces cerevisiae [Park 2003]
- CTP (IC50: 0.32 mM); Saccharomyces cerevisiae [Pappas 1999]
- CTP (allosteric inhibition); Saccharomyces cerevisiae [Yang 1994]
- CTP (allosteric regulation, product inhibition); Saccharomyces cerevisiae [Chang 2008]
- CTP (cooperative inhibition); Lactococcus lactis [Wadskov-Hansen 2001]
- CTP (feedback inhibitor; IC50: 0.05 mM); Chlamydia trachomatis [Wylie 1996b]
- CTP (mixed inhibition); Mus musculus [Kizaki 1985]
- CTP (product inhibition of wild-type enzyme, mutant E161K is less sensitive to CTP product inhibition); Saccharomyces cerevisiae [Ostrander 1998]
- CTP (the enzyme from T lymphoblast S49 cells is refractory to complete inhibition by CTP); Mus musculus [Aronow 1987]
- Cu2+ (inhibition is not reversed by EDTA, in presence of dithiothreitol inhibition at concentrations below 0.2 mM); Escherichia coli [Robertson 1993]
- cyclopentenyl cytosine (a highly specific inhibitor of CTPS1, in vivo inhibition leads to alterations in the cell nuclei and microtubule network, overview); Homo sapiens [Higgins 2008]
- cyclopentenyl cytosine (the inhibitor has a cytostatic effect on lymphoblasts of children with acute lymphocytic leukemia); Homo sapiens [Verschuur 2000]
- cyclopentylcytosine triphosphate; Mus musculus [Kang 1989]
- D,L-2-amino-4-phosphonobutyrate; Escherichia coli [Bearne 2001]
- dCTP (very weak inhibitor); Lactococcus lactis [Wadskov-Hansen 2001]
- DELTA1-Pyrroline-5-carboxylate (weak); Escherichia coli [Bearne 2001]
- dideoxy-GTP; Escherichia coli [Lunn 2007]
- DL-DELTA1-pyrroline 5-carboxylate (0.125 mM, complete inhibition of ammonium chloride-dependent CTP synthesis); Lactococcus lactis [Willemös 2004]
- GDP; Escherichia coli [Lunn 2007]
- Gln (inhibition of hydroxylamine-dependent N4-OH CTP synthesis in presence of GTP); Lactococcus lactis [Willemös 2004]
- glutamate gamma-semialdehyde (potent linear mixed-type inhibitor, competitive with respect to ammonia, no inhibition of the mutant enzyme C379A); Escherichia coli [Bearne 2001]
- GMP; Escherichia coli [Lunn 2007]
- GTP (0.1 mM guanosine, kact: 10.3/sec, KA: 0.088 mM, Ki: 0.22 mM; 0.2 mM guanosine, kact: 8.2/sec, KA: 0.078 mM, Ki: 0.12 mM; allosteric effector, structural requirements for activation are stringent, but requirements for inhibition are lax. GTP promotes Gln hydrolysis but inhibits Gln-dependent CTP formation at concentrations of over 0.15 mM; no guanosine, kact: 10.6/sec, KA: 0.081 mM, Ki: 0.28 mM); Escherichia coli [Lunn 2007]
- GTP (GTP acts a positive allosteric effector for Gln-dependent CTP formation. However, at concentrations exceeding 0.15 mM, GTP inhibits Gln-dependent CTP formation. Moreover, GTP is an inhibitor of NH3-dependent CTP formation at all concentrations); Escherichia coli [Roy 2010]
- GTP (inhibition of N4-OH-CTP synthesis); Lactococcus lactis [Willemös 2004]
- GTP (inhibition of glutamine-dependent CTP formation above 0.15 mM, inhibition of glutamine-dependent CTP formation in a concentration-dependent manner); Escherichia coli [MacDonnell 2004]
- GTP (inhibits glutamine-dependent CTP formation at concentrations above 0.2 mM); Trypanosoma brucei [Steeves 2011]
- guanosine; Escherichia coli, Trypanosoma brucei [Lunn 2007, Steeves 2011]
- guanosine 5'-tetraphosphate (no guanosine, kact: 4/sec, KA: 0.19 mM, Ki: 0.5 mM; the GTP analogue is capable of inhibiting Gln-dependent CTP formation at over 0.15 mM); Escherichia coli [Lunn 2007]
- HgCl2; Saccharomyces cerevisiae [Yang 1994]
- Inosine; Escherichia coli [Lunn 2007]
- ITP (no guanosine, kact: 5.2/sec, KA: 2.9 mM, Ki: 4.5 mM; the GTP analogue is capable of inhibiting Gln-dependent CTP formation at over 0.15 mM); Escherichia coli [Lunn 2007]
- L-2-pyrrolidone 5-carboxylate (weak competitive inhibition of the reaction with ammonia as substrate, no significant inhibition with glutamine as substrate); Escherichia coli [Bearne 2001]
- Mn2+ (above 2 mM); Escherichia coli [Robertson 1993]
- N-methylguanosine; Escherichia coli [Lunn 2007]
- NEM; Saccharomyces cerevisiae [Yang 1994]
- NH4Cl (substrate inhibition , a significant part of the inhibition can be shown to be due to the increase in ionic strength with increasing substrate concentrations); Lactococcus lactis [Willemoes 2003]
- Ni2+ (in presence of dithiothreitol inhibition at concentrations below 0.2 mM); Escherichia coli [Robertson 1993]
- O-methylguanosine; Escherichia coli [Lunn 2007]
- O-methylguanosine 5'-triphosphate (no guanosine, kact: 2.8/sec, KA: 0.13 mM, Ki: 0.29 mM); Escherichia coli [Lunn 2007]
- O6-methyl-GTP (the GTP analogue is capable of inhibiting Gln-dependent CTP formation at over 0.15 mM); Escherichia coli [Lunn 2007]
- p-chloromercuribenzenesulfonic acid; Saccharomyces cerevisiae [Yang 1994]
- paraxanthine (pH-dependent inhibition, overview); Escherichia coli [Roy 2010]
- PCMB (0.01 mM, 50% inhibition); Mus musculus [Kizaki 1981]
- pyrrole-2-carboxylate (weak competitive inhibition of the reaction with ammonia as substrate, no significant inhibition with glutamine as substrate); Escherichia coli [Bearne 2001]
- S-nitroso-L-cysteine (specific irreversible inhibitor,inhibits the activity by 94%); Escherichia coli [Braun 2007]
- S-nitroso-L-homocysteine (specific irreversible inhibitor, inhibits the activity by 90%); Escherichia coli [Braun 2007]
- s4UTP; Escherichia coli [Scheit 1982, Scheit 1981]
- SO42-; Escherichia coli [Bearne 2001]
- Theobromine; Escherichia coli [Roy 2010]
- theophylline (pH-dependent inhibition, overview); Escherichia coli [Roy 2010]
- Uracil; Escherichia coli [Roy 2010]
- uracil-4-acetic acid; Escherichia coli [Roy 2010]
- uric acid; Trypanosoma brucei [Steeves 2011]
- uric acid (pH-dependent inhibition, overview); Escherichia coli [Roy 2010]
- uridine; Escherichia coli [Roy 2010]
- UTP (competitive with ATP); Mus musculus [Kizaki 1982]
- xanthine (pH-dependent inhibition, overview); Escherichia coli [Roy 2010]
- Xanthosine; Escherichia coli [Lunn 2007]
- Zn2+ (inhibition is reversed by EDTA, in presence of dithiothreitol inhibition at concentrations below 0.2 mM); Escherichia coli [Robertson 1993]

Ki:
- inhibition kinetics. Multisite inhibition of CTPS-catalyzed NH3-dependent CTP formation by caffeine; Escherichia coli [Roy 2010]
- kinetic mechanism, activation and inhibition kinetics; Escherichia coli [Lunn 2007]
- no saturation kinetic is obtained with S-nitroso-L-homocysteine; Escherichia coli [Braun 2007]
- nucleotide and nucleoside analogues of GTP and guanosine, respectively, all inhibit NH3- and Gln-dependent CTP formation to a similar extent (IC50 : 0.20.5 mM). This inhibition appears to be due solely to the purine base and is relatively insensitive to the identity of the purine with the exception of inosine, ITP, and adenosine (IC50 : 412 mM). 8-Oxoguanosine is the best inhibitor identified (IC50 : 0.08 mM).; Escherichia coli [Lunn 2007]
- 0.0023 mM for acivicin; Trypanosoma brucei [Fijolek 2007]
- 0.027 mM for S-nitroso-L-cysteine (Kinact: 0.48/min); Escherichia coli [Braun 2007]
- 0.08 mM for 2-Thiocytidine 5'-triphosphate (pH 7.2, inhibition of glutamine reaction and ammonia reaction); Escherichia coli [Scheit 1982]
- 0.08 mM for CTP (pH 7.2, inhibition of glutamine reaction); Escherichia coli [Scheit 1982]
- 0.09 mM for CTP (pH 7.2, inhibition of ammonia reaction); Escherichia coli [Scheit 1982]
- 0.1 mM for 2-thiouridine 5'-triphosphate (pH 7.2, inhibition of glutamine reaction); Escherichia coli [Scheit 1982, Scheit 1981]
- 0.12 mM for GTP (0.2 mM guanosine); Escherichia coli [Lunn 2007]
- 0.18 mM for 5-bromoUTP (pH 7.2, inhibition of glutamine reaction); Escherichia coli [Scheit 1982, Scheit 1981]
- 0.182 mM for Gln (30°C, pH 8.0, inhibition of hydroxylamine-dependent N4-OH CTP synthesis in presence of GTP); Lactococcus lactis [Willemös 2004]
- 0.22 mM for GTP (0.1 mM guanosine); Escherichia coli [Lunn 2007]
- 0.25 mM for 2-thiouridine 5'-triphosphate (pH 7.2, inhibition of ammonia reaction); Escherichia coli [Scheit 1982, Scheit 1981]
- 0.27 mM for 6-thioguanosine 5'-triphosphate; Escherichia coli [Lunn 2007]
- 0.28 mM for GTP (no guanosine); Escherichia coli [Lunn 2007]
- 0.29 mM for O-methylguanosine 5'-triphosphate; Escherichia coli [Lunn 2007]
- 0.33 mM for 1-beta-D-ribofuranosyl-2-thiouracil 5'-triphosphate (pH 7.2, inhibition of glutamine reaction); Escherichia coli [Scheit 1982, Scheit 1981]
- 0.36 mM for 2'-deoxy-GTP; Escherichia coli [Lunn 2007]
- 0.366 mM for GTP (30°C, pH 8.0, inhibition of N4-OH-CTP synthesis); Lactococcus lactis [Willemös 2004]
- 0.39 mM for glutamate gamma-semialdehyde; Escherichia coli [Bearne 2001]
- 0.5 mM for guanosine 5'-tetraphosphate; Escherichia coli [Lunn 2007]
- 0.51 mM for s4UTP (pH 7.2, inhibition of ammonia reaction); Escherichia coli [Scheit 1982, Scheit 1981]
- 0.53 mM for 5-bromoUTP (pH 7.2, inhibition of ammonia reaction); Escherichia coli [Scheit 1982, Scheit 1981]
- 1.1 mM for adenylyliminodiphosphate (pH 8.6); Mus musculus [Kizaki 1982]
- 11 mM for pyrrole-2-carboxylate (pH 8.0, reaction with ammonia); Escherichia coli [Bearne 2001]
- 12.6 mM for L-2-pyrrolidone-5-carboxylate (pH 8.0, reaction with ammonia); Escherichia coli [Bearne 2001]
- 3.36 mM for 2',3'-dialdehyde adenosine 5'-triphosphate (in the presence of 10 mM UTP); Escherichia coli [MacLeod 2006]
- 3.7 mM for 2',3'-dialdehyde adenosine 5'-triphosphate (K306A: replacement of lysine 306 by alanine reduces the rate of 2',3'-dialdehyde adenosine 5'-triphosphate-dependent inactivation); Escherichia coli [MacLeod 2006]
- 4.5 mM for ITP; Escherichia coli [Lunn 2007]
- 5.6 mM for D,L-2-amino-4-phosphonobutyrate (pH 8.0, reaction with ammonia); Escherichia coli [Bearne 2001]

IC50:
- xanthine and related compounds inhibit CTPS activity with IC50 = 0.16-0.58 mM. The presence of an 8-oxo function enhances the inhibition to IC50 = 0.060-0.121 mM. Raising the pH from 8.0 to 8.5 results in slightly increased inhibition of NH3-dependent CTP formation by the xanthines; Escherichia coli [Roy 2010]
- 0.04 mM for CTP (wild-type, pH 8.1, 37°C); Homo sapiens [Kassel 2010]
- 0.042 mM for CTP (wild-type, pH 8.1, 37°C); Homo sapiens [Kassel 2010]
- 0.045 mM for CTP (mutant S571A, pH 8.1, 37°C); Homo sapiens [Kassel 2010]
- 0.05 mM for CTP (IC50: 0.05 mM); Chlamydia trachomatis [Wylie 1996b]
- 0.057 mM for CTP (C-terminal deletion mutant, pH 8.1, 37°C); Homo sapiens [Kassel 2010]
- 0.06 mM for uric acid (pH 8.0, Gln-dependent CTP formation); Escherichia coli [Roy 2010]
- 0.063 mM for 3,7-dimethyluric acid (pH 8.0, Gln-dependent CTP formation); Escherichia coli [Roy 2010]
- 0.067 mM for 1,3,7-trimethyluric acid (pH 8.0, Gln-dependent CTP formation); Escherichia coli [Roy 2010]
- 0.07 mM for 1,3,7-trimethyluric acid (pH 8.0, NH3-dependent CTP formation); Escherichia coli [Roy 2010]
- 0.072 mM for 1,3-dimethyluric acid (pH 8.0, NH3-dependent CTP formation); Escherichia coli [Roy 2010]
- 0.072 mM for CTP (mutant S568A, pH 8.1, 37°C); Homo sapiens [Kassel 2010]
- 0.079 mM for 1,3,7,9-tetramethyluric (pH 8.0, Gln-dependent CTP formation); Escherichia coli [Roy 2010]
- 0.08 mM for 8-oxoguanosine; Escherichia coli [Lunn 2007]
- 0.08 mM for 8-oxoguanosine (IC50 for inhibition of Gln-dependent CTP formation); Escherichia coli [Lunn 2007]
- 0.087 mM for uric acid (pH 8.0, NH3-dependent CTP formation); Escherichia coli [Roy 2010]
- 0.088 mM for 1,3-dimethyluric acid (pH 8.0, Gln-dependent CTP formation); Escherichia coli [Roy 2010]
- 0.09 mM for 3,7-dimethyluric acid (pH 8.0, NH3-dependent CTP formation); Escherichia coli [Roy 2010]
- 0.096 mM for 1-methyluric acid (pH 8.0, NH3-dependent CTP formation); Escherichia coli [Roy 2010]
- 0.1 mM for uric acid (in HEPES buffer (70 mM, pH 7.3), at 37°C); Trypanosoma brucei [Steeves 2011]
- 0.101 mM for 1-methyluric acid (pH 8.0, Gln-dependent CTP formation); Escherichia coli [Roy 2010]
- 0.11 mM for 2,6-diaminopurine riboside (IC50 for inhibition of Gln-dependent CTP formation); Escherichia coli [Lunn 2007]
- 0.11 mM for 8-oxoguanosine 5'-triphosphate (IC50 for inhibition of Gln-dependent CTP formation); Escherichia coli [Lunn 2007]
- 0.113 mM for 1,7-dimethyluric acid (pH 8.0, Gln-dependent CTP formation); Escherichia coli [Roy 2010]
- 0.119 mM for 1,7-dimethyluric acid (pH 8.0, NH3-dependent CTP formation); Escherichia coli [Roy 2010]
- 0.121 mM for 1,3,7,9-tetramethyluric (pH 8.0, NH3-dependent CTP formation); Escherichia coli [Roy 2010]
- 0.13 mM for 8-oxoguanosine (IC50 for inhibition of NH3-dependent CTP formation); Escherichia coli [Lunn 2007]
- 0.15 mM for 8-oxoguanosine 5'-triphosphate (IC50 for inhibition of NH3-dependent CTP formation); Escherichia coli [Lunn 2007]
- 0.15 mM for CTP (IC50: 0.15 mM); Escherichia coli [Wylie 1996b]
- 0.15 mM for O-methylguanosine (0.30 mM Gln, IC50 for inhibition of Gln-dependent CTP formation); Escherichia coli [Lunn 2007]
- 0.16 mM for O-methylguanosine (10 mM Gln, IC50 for inhibition of Gln-dependent CTP formation); Escherichia coli [Lunn 2007]
- 0.16 mM for O-methylguanosine (2.5 mM Gln, IC50 for inhibition of Gln-dependent CTP formation); Escherichia coli [Lunn 2007]
- 0.16 mM for O-methylguanosine (IC50 for inhibition of Gln-dependent CTP formation); Escherichia coli [Lunn 2007]
- 0.17 mM for N-methylguanosine (IC50 for inhibition of Gln-dependent CTP formation); Escherichia coli [Lunn 2007]
- 0.17 mM for O-methylguanosine (0.75 mM Gln, IC50 for inhibition of Gln-dependent CTP formation); Escherichia coli [Lunn 2007]
- 0.18 mM for 2,6-diaminopurine riboside (IC50 for inhibition of NH3-dependent CTP formation); Escherichia coli [Lunn 2007]
- 0.21 mM for CTP (IC50 for the native enzyme: 0.12 in presence of 0.5 mM ATP, 0.22 mM in presence of 1 mM ATP. IC50 for the phosphorylated enzyme: 0.21 mM in presence of 0.5 mM ATP, 0.31 mM in presence of 1 mM ATP); Saccharomyces cerevisiae [Yang 1996]
- 0.22 mM for 2-aminopurine riboside (IC50 for inhibition of Gln-dependent CTP formation); Escherichia coli [Lunn 2007]
- 0.22 mM for guanosine (5.44 mM NH3, IC50 for inhibition of NH3-dependent CTP formation); Escherichia coli [Lunn 2007]
- 0.22 mM for Xanthosine (IC50 for inhibition of Gln-dependent CTP formation); Escherichia coli [Lunn 2007]
- 0.23 mM for 6-thioguanosine (IC50 for inhibition of Gln-dependent CTP formation); Escherichia coli [Lunn 2007]
- 0.23 mM for GMP (5.44 mM NH3, IC50 for inhibition of NH3-dependent CTP formation); Escherichia coli [Lunn 2007]
- 0.23 mM for N-methylguanosine (IC50 for inhibition of NH3-dependent CTP formation); Escherichia coli [Lunn 2007]
- 0.23 mM for xanthine (pH 8.0, Gln-dependent CTP formation); Escherichia coli [Roy 2010]
- 0.25 mM for GMP (2.72 mM NH3, IC50 for inhibition of NH3-dependent CTP formation); Escherichia coli [Lunn 2007]
- 0.25 mM for O-methylguanosine (IC50 for inhibition of NH3-dependent CTP formation); Escherichia coli [Lunn 2007]
- 0.26 mM for 2-aminopurine riboside (IC50 for inhibition of NH3-dependent CTP formation); Escherichia coli [Lunn 2007]
- 0.26 mM for GMP (IC50 for inhibition of NH3-dependent CTP formation); Escherichia coli [Lunn 2007]
- 0.26 mM for guanosine (1.36 mM NH3, IC50 for inhibition of NH3-dependent CTP formation); Escherichia coli [Lunn 2007]
- 0.26 mM for guanosine (2.72 mM NH3, IC50 for inhibition of NH3-dependent CTP formation); Escherichia coli [Lunn 2007]
- 0.28 mM for GMP (1.36 mM NH3, IC50 for inhibition of NH3-dependent CTP formation); Escherichia coli [Lunn 2007]
- 0.29 mM for dideoxy-GTP (IC50 for inhibition of Gln-dependent CTP formation); Escherichia coli [Lunn 2007]
- 0.29 mM for GDP (2.72 mM NH3, IC50 for inhibition of NH3-dependent CTP formation); Escherichia coli [Lunn 2007]
- 0.29 mM for GDP (5.44 mM NH3, IC50 for inhibition of NH3-dependent CTP formation); Escherichia coli [Lunn 2007]
- 0.29 mM for GDP (IC50 for inhibition of NH3-dependent CTP formation); Escherichia coli [Lunn 2007]
- 0.29 mM for GMP (8.16 mM NH3, IC50 for inhibition of NH3-dependent CTP formation); Escherichia coli [Lunn 2007]
- 0.29 mM for GTP (5.44 mM NH3, IC50 for inhibition of NH3-dependent CTP formation); Escherichia coli [Lunn 2007]
- 0.29 mM for guanosine (8.16 mM NH3, IC50 for inhibition of NH3-dependent CTP formation); Escherichia coli [Lunn 2007]
- 0.29 mM for guanosine (IC50 for inhibition of NH3-dependent CTP formation); Escherichia coli [Lunn 2007]
- 0.29 mM for Xanthosine (IC50 for inhibition of NH3-dependent CTP formation); Escherichia coli [Lunn 2007]
- 0.3 mM for CTP (IC50: 0.3 mM); Saccharomyces cerevisiae [Park 2003]
- 0.3 mM for GDP (1.36 mM NH3, IC50 for inhibition of NH3-dependent CTP formation); Escherichia coli [Lunn 2007]
- 0.3 mM for GTP (2.72 mM NH3, IC50 for inhibition of NH3-dependent CTP formation); Escherichia coli [Lunn 2007]
- 0.3 mM for GTP (8.16 mM NH3, IC50 for inhibition of NH3-dependent CTP formation); Escherichia coli [Lunn 2007]
- 0.3 mM for GTP (IC50 for inhibition of NH3-dependent CTP formation); Escherichia coli [Lunn 2007]
- 0.3 mM for guanosine (0.30 mM Gln, IC50 for inhibition of Gln-dependent CTP formation); Escherichia coli [Lunn 2007]
- 0.31 mM for acycloguanosine monophosphate (IC50 for inhibition of Gln-dependent CTP formation); Escherichia coli [Lunn 2007]
- 0.31 mM for GTP (1.36 mM NH3, IC50 for inhibition of NH3-dependent CTP formation); Escherichia coli [Lunn 2007]
- 0.32 mM for CTP (IC50: 0.32 mM); Saccharomyces cerevisiae [Pappas 1999]
- 0.32 mM for guanosine (10 mM Gln, IC50 for inhibition of Gln-dependent CTP formation); Escherichia coli [Lunn 2007]
- 0.32 mM for guanosine (2.5 mM Gln, IC50 for inhibition of Gln-dependent CTP formation); Escherichia coli [Lunn 2007]
- 0.32 mM for guanosine (IC50 for inhibition of Gln-dependent CTP formation); Escherichia coli [Lunn 2007]
- 0.33 mM for 2'-deoxy-GTP (IC50 for inhibition of Gln-dependent CTP formation); Escherichia coli [Lunn 2007]
- 0.33 mM for 2'-deoxy-guanosine (IC50 for inhibition of Gln-dependent CTP formation); Escherichia coli [Lunn 2007]
- 0.33 mM for acycloguanosine (IC50 for inhibition of Gln-dependent CTP formation); Escherichia coli [Lunn 2007]
- 0.33 mM for GDP (IC50 for inhibition of Gln-dependent CTP formation); Escherichia coli [Lunn 2007]
- 0.33 mM for GMP (IC50 for inhibition of Gln-dependent CTP formation); Escherichia coli [Lunn 2007]
- 0.33 mM for guanosine 5'-tetraphosphate (IC50 for inhibition of Gln-dependent CTP formation); Escherichia coli [Lunn 2007]
- 0.34 mM for 3'-deoxy-guanosine (IC50 for inhibition of Gln-dependent CTP formation); Escherichia coli [Lunn 2007]
- 0.35 mM for guanosine (0.75 mM Gln, IC50 for inhibition of Gln-dependent CTP formation); Escherichia coli [Lunn 2007]
- 0.37 mM for xanthine (pH 8.0, NH3-dependent CTP formation); Escherichia coli [Roy 2010]
- 0.38 mM for guanosine (in HEPES buffer (70 mM, pH 7.3), at 37°C); Trypanosoma brucei [Steeves 2011]
- 0.39 mM for 6-thioguanine (IC50 for inhibition of Gln-dependent CTP formation); Escherichia coli [Lunn 2007]
- 0.39 mM for Caffeine (pH 8.0, Gln-dependent CTP formation); Escherichia coli [Roy 2010]
- 0.4 mM for 3'-deoxy-guanosine (IC50 for inhibition of NH3-dependent CTP formation); Escherichia coli [Lunn 2007]
- 0.4 mM for 6-thioguanosine (IC50 for inhibition of NH3-dependent CTP formation); Escherichia coli [Lunn 2007]
- 0.41 mM for acycloguanosine monophosphate (IC50 for inhibition of NH3-dependent CTP formation); Escherichia coli [Lunn 2007]
- 0.41 mM for dideoxy-GTP (IC50 for inhibition of NH3-dependent CTP formation); Escherichia coli [Lunn 2007]
- 0.42 mM for 2'-deoxy-GTP (IC50 for inhibition of NH3-dependent CTP formation); Escherichia coli [Lunn 2007]
- 0.42 mM for guanosine 5'-tetraphosphate (IC50 for inhibition of NH3-dependent CTP formation); Escherichia coli [Lunn 2007]
- 0.42 mM for Theobromine (pH 8.0, Gln-dependent CTP formation); Escherichia coli [Roy 2010]
- 0.43 mM for theophylline (pH 8.0, Gln-dependent CTP formation); Escherichia coli [Roy 2010]
- 0.44 mM for paraxanthine (pH 8.0, Gln-dependent CTP formation); Escherichia coli [Roy 2010]
- 0.45 mM for 2'-deoxy-guanosine (IC50 for inhibition of NH3-dependent CTP formation); Escherichia coli [Lunn 2007]
- 0.45 mM for acycloguanosine (8.16 mM NH3, IC50 for inhibition of NH3-dependent CTP formation); Escherichia coli [Lunn 2007]
- 0.45 mM for acycloguanosine (IC50 for inhibition of NH3-dependent CTP formation); Escherichia coli [Lunn 2007]
- 0.46 mM for GTP (in HEPES buffer (70 mM, pH 7.3), at 37°C); Trypanosoma brucei [Steeves 2011]
- 0.47 mM for acycloguanosine (5.44 mM NH3, IC50 for inhibition of NH3-dependent CTP formation); Escherichia coli [Lunn 2007]
- 0.48 mM for acycloguanosine (2.72 mM NH3, IC50 for inhibition of NH3-dependent CTP formation); Escherichia coli [Lunn 2007]
- 0.48 mM for Caffeine (in HEPES buffer (70 mM, pH 7.3), at 37°C); Trypanosoma brucei [Steeves 2011]
- 0.48 mM for paraxanthine (pH 8.0, NH3-dependent CTP formation); Escherichia coli [Roy 2010]
- 0.49 mM for acycloguanosine (1.36 mM NH3, IC50 for inhibition of NH3-dependent CTP formation); Escherichia coli [Lunn 2007]
- 0.51 mM for Caffeine (pH 8.0, NH3-dependent CTP formation); Escherichia coli [Roy 2010]
- 0.55 mM for theophylline (pH 8.0, NH3-dependent CTP formation); Escherichia coli [Roy 2010]
- 0.58 mM for Theobromine (pH 8.0, NH3-dependent CTP formation); Escherichia coli [Roy 2010]
- 0.61 mM for 6-thioguanine (IC50 for inhibition of NH3-dependent CTP formation); Escherichia coli [Lunn 2007]
- 11 mM for adenosine (IC50 for inhibition of Gln-dependent CTP formation); Escherichia coli [Lunn 2007]
- 12 mM for adenosine (IC50 for inhibition of NH3-dependent CTP formation); Escherichia coli [Lunn 2007]
- 12.9 mM for adenine (pH 8.0, NH3-dependent CTP formation); Escherichia coli [Roy 2010]
- 15.8 mM for adenine (pH 8.0, Gln-dependent CTP formation); Escherichia coli [Roy 2010]
- 2.6 mM for uracil-4-acetic acid (pH 8.0, Gln-dependent CTP formation); Escherichia coli [Roy 2010]
- 2.9 mM for ITP (8.16 mM NH3, IC50 for inhibition of NH3-dependent CTP formation); Escherichia coli [Lunn 2007]
- 3 mM for ITP (2.72 mM NH3, IC50 for inhibition of NH3-dependent CTP formation); Escherichia coli [Lunn 2007]
- 3.1 mM for ITP (5.44 mM NH3, IC50 for inhibition of NH3-dependent CTP formation); Escherichia coli [Lunn 2007]
- 3.1 mM for uridine (pH 8.0, Gln-dependent CTP formation); Escherichia coli [Roy 2010]
- 3.2 mM for uracil-4-acetic acid (pH 8.0, NH3-dependent CTP formation); Escherichia coli [Roy 2010]
- 3.3 mM for ITP (1.36 mM NH3, IC50 for inhibition of NH3-dependent CTP formation); Escherichia coli [Lunn 2007]
- 3.5 mM for Inosine (IC50 for inhibition of NH3-dependent CTP formation); Escherichia coli [Lunn 2007]
- 3.7 mM for ITP (IC50 for inhibition of NH3-dependent CTP formation); Escherichia coli [Lunn 2007]
- 4.1 mM for ITP (IC50 for inhibition of Gln-dependent CTP formation); Escherichia coli [Lunn 2007]
- 4.2 mM for Uracil (pH 8.0, Gln-dependent CTP formation); Escherichia coli [Roy 2010]
- 4.6 mM for uridine (pH 8.0, NH3-dependent CTP formation); Escherichia coli [Roy 2010]
- 4.7 mM for Uracil (pH 8.0, NH3-dependent CTP formation); Escherichia coli [Roy 2010]
- 5.2 mM for Inosine (IC50 for inhibition of Gln-dependent CTP formation); Escherichia coli [Lunn 2007]

References:
[Bearne 2001] Bearne, S.L.; Hekmat, O.; Macdonnell, J.E. Inhibition of Escherichia coli CTP synthase by glutamate gamma-semialdehyde and the role of the allosteric effector GTP in glutamine hydrolysis (2001), Biochem. J., 356, 223-232.
[Willemoes 2002] Willemoes, M.; Sigurskjold, B.W. Steady-state kinetics of the glutaminase reaction of CTP synthase from Lactococcus lactis. The role of the allosteric activator GTP incoupling between glutamine hydrolysis and CTP synthesis (2002), Eur. J. Biochem., 269, 4772-4779.
[Verschuur 2000] Verschuur, A.C.; Van Gennip, A.H.; Leen, R.; Meinsma, R.; Voute, P.A.; van Kuilenburg, A.B. In vitro inhibition of cytidine triphosphate synthetase activity by cyclopentenyl cytosine in paediatric acute lymphocytic leukaemia (2000), Br. J. Haematol., 110, 161-169.
[Willemoes 2003] Willemoes, M.; Larsen, S. Substrate inhibition of Lactococcus lactis cytidine 5'-triphosphate synthase by ammonium chloride is enhanced by salt-dependent tetramer dissociation (2003), Arch. Biochem. Biophys., 413, 17-22.
[Hofer 2001] Hofer, A.; Steverding, D.; Chabes, A.; Brun, R.; Thelander, L. Trypanosoma brucei CTP synthetase: a target for the treatment of African sleeping sickness (2001), Proc. Natl. Acad. Sci. USA, 98, 6412-6416.
[Park 2003] Park, T.S.; O'Brien, D.J.; Carman, G.M. Phosphorylation of CTP synthetase on Ser36, Ser330, Ser354, and Ser454 regulates the levels of CTP and phosphatidylcholine synthesis in Saccharomyces cerevisiae (2003), J. Biol. Chem., 278, 20785-20794.
[Ostrander 1998] Ostrander, D.B.; O'Brien, D.J.; Gorman, J.A.; Carman, G.M. Effect of CTP synthetase regulation by CTP on phospholipid synthesis in Saccharomyces cerevisiae (1998), J. Biol. Chem., 273, 18992-19001.
[Wadskov-Hansen 2001] Wadskov-Hansen, S.L.; Willemoes, M.; Martinussen, J.; Hammer, K.; Neuhard, J.; Larsen, S. Cloning and verification of the Lactococcus lactis pyrG gene and characterization of the gene product, CTP synthase (2001), J. Biol. Chem., 276, 38002-38009.
[Pappas 1999] Pappas, A.; Park, T.S.; Carman, G.M. Characterization of a novel dUTP-dependent activity of CTP synthetase from Saccharomyces cerevisiae (1999), Biochemistry, 38, 16671-16677.
[Zalkin 1985] Zalkin, H. CTP synthetase (1985), Methods Enzymol., 113, 282-287.
[Kizaki 1985] Kizaki, H.; Ohsaka, F.; Sakurada, T. CTP synthetase from Ehrlich ascites tumor cells. Subunit stoichiometry and regulation of activity (1985), Biochim. Biophys. Acta, 829, 34-43.
[Kizaki 1982] Kizaki, H.; Ohsaka, F.; Sakurada, T. Role of GTP in CTP synthetase from Ehrlich ascites tumor cells (1982), Biochem. Biophys. Res. Commun., 108, 286-291.
[Scheit 1982] Scheit, K.H.; Linke, H.J. Substrate specificity of CTP synthetase from Escherichia coli (1982), Eur. J. Biochem., 126, 57-60.
[Kizaki 1981] Kizaki, H.; Sakurada, T.; Weber, G. Purification and properties of CTP synthetase from Ehrlich ascites tumor cells (1981), Biochim. Biophys. Acta, 662, 48-54.
[Weinfeld 1978] Weinfeld, H.; Savage, C.R.; McPartland, R.P. CTP synthetase of bovine calf liver (1978), Methods Enzymol., 51, 84-90.
[Scheit 1981] Scheit, K.H.; Linke, H.J. Substrate specificity of CTP synthetase from E. coli (1981), Nucleic Acids Res., 9, 229-233.
[Yang 1996] Yang, W.L.; Carman, G.M. Phosphorylation and regulation of CTP synthetase from Saccharomyces cerevisiae by protein kinase A (1996), J. Biol. Chem., 271, 28777-28783.
[Kang 1989] Kang, G.J.; Cooney, D.A.; Moyer, J.D.; Kelley, J.A.; Kim, H.Y.; Marquez, V.E.; Johns, D.G. Cyclopentenylcytosine triphosphate. Formation and inhibition of CTP synthetase (1989), J. Biol. Chem., 264, 713-718.
[Yang 1994] Yang, W.L.; McDonough, V.M.; Ozier-Kalogeropoulos, O.; Adeline, M.T.; Flocco, M.T.; Carman, G.M. Purification and characterization of CTP synthetase, the product of the URA7 gene in Saccharomyces cerevisiae (1994), Biochemistry, 33, 10785-10793.
[Wylie 1996b] Wylie, J.L.; Berry, J.D.; McClarty, G. Chlamydia trachomatis CTP synthetase: molecular characterization and developmental regulation of expression (1996), Mol. Microbiol., 22, 631-642.
[Aronow 1987] Aronow, B.; Ullman, B. In situ regulation of mammalian CTP synthetase by allosteric inhibition (1987), J. Biol. Chem., 262, 5106-5112.
[Robertson 1993] Robertson, J.G.; Villafranca, J.J. Characterization of metal ion activation and inhibition of CTP synthetase (1993), Biochemistry, 32, 3769-3777.
[Willemös 2004] Willemös, M. Competition between ammonia derived from internal glutamine hydrolysis and hydroxylamine present in the solution for incorporation into UTP as catalysed by Lactococcus lactis CTP synthase (2004), Arch. Biochem. Biophys., 424, 105-111.
[MacDonnell 2004] MacDonnell, J.E.; Lunn, F.A.; Bearne, S.L. Inhibition of E. coli CTP synthase by the "positive" allosteric effector GTP (2004), Biochim. Biophys. Acta, 1699, 213-220.
[MacLeod 2006] MacLeod, T.J.; Lunn, F.A.; Bearne, S.L. The role of lysine residues 297 and 306 in nucleoside triphosphate regulation of E. coli CTP synthase: inactivation by 2,3-dialdehyde ATP and mutational analyses (2006), Biochim. Biophys. Acta, 1764, 199-210.
[Fijolek 2007] Fijolek, A.; Hofer, A.; Thelander, L. Expression, purification, characterization, and in vivo targeting of trypanosome CTP synthetase for treatment of African sleeping sickness (2007), J. Biol. Chem., 282, 11858-11865.
[Lunn 2007] Lunn, F.A.; Macdonnell, J.E.; Bearne, S.L. Structural requirements for the activation of Escherichia coli CTP synthase by the allosteric effector GTP are stringent, but requirements for inhibition are Lax (2007), J. Biol. Chem., 283, 2010-2020.
[Braun 2007] Braun, O.; Knipp, M.; Chesnov, S.; Vasak, M. Specific reactions of S-nitrosothiols with cysteine hydrolases: A comparative study between dimethylargininase-1 and CTP synthetase (2007), Protein Sci., 16, 1522-1534.
[Higgins 2008] Higgins, M.J.; Loiselle, D.; Haystead, T.A.; Graves, L.M. Human cytidine triphosphate synthetase 1 interacting proteins (2008), Nucleosides Nucleotides Nucleic Acids, 27, 850-857.
[Chang 2008] Chang, Y.F.; Carman, G.M. CTP synthetase and its role in phospholipid synthesis in the yeast Saccharomyces cerevisiae (2008), Prog. Lipid Res., 47, 333-339.
[Roy 2010] Roy, A.C.; Lunn, F.A.; Bearne, S.L. Inhibition of CTP synthase from Escherichia coli by xanthines and uric acids (2010), Bioorg. Med. Chem. Lett., 20, 141-144.
[Kassel 2010] Kassel, K.M.; Au, d.a..R.; Higgins, M.J.; Hines, M.; Graves, L.M. Regulation of human cytidine triphosphate synthetase 2 by phosphorylation (2010), J. Biol. Chem., 285, 33727-33736.
[Steeves 2011] Steeves, C.H.; Bearne, S.L. Activation and inhibition of CTP synthase from Trypanosoma brucei, the causative agent of African sleeping sickness (2011), Bioorg. Med. Chem. Lett., 21, 5188-5190.